Organism: Homo sapiens
Source: DisGeNet, disease

Members (2):
- TREM2, TYROBP

Category: POLYCYSTIC LIPOMEMBRANOUS OSTEODYSPLASIA WITH SCLEROSING LEUKOENCEPHALOPATHY